Organism: Burkholderia lata (strain ATCC 17760 / DSM 23089 / LMG 22485 / NCIMB 9086 / R18194 / 383)

Sub-pathway: pyridoxine 5'-phosphate from D-erythrose 4-phosphate
Step 3 of 5: Phosphoserine aminotransferase, gene serC (Bcep18194_A4155), UniProt Q39IG4, EC 2.6.1.52
  O-phospho-L-serine + 2-oxoglutarate = 3-phosphooxypyruvate + L-glutamate [RHEA:14329]
  4-(phosphooxy)-L-threonine + 2-oxoglutarate = (R)-3-hydroxy-2-oxo-4-phosphooxybutanoate + L-glutamate [RHEA:16573]
  Cofactors: pyridoxal 5'-phosphate
  Location: Cytoplasm
  Evidence for the pathway: by sequence model
Step 5 of 5: Pyridoxine 5'-phosphate synthase, gene pdxJ (Bcep18194_A4249), UniProt Q39I70, EC 2.6.99.2
  3-amino-2-oxopropyl phosphate + 1-deoxy-D-xylulose 5-phosphate = pyridoxine 5'-phosphate + phosphate + 2 H2O + H(+) [RHEA:15265]
  Location: Cytoplasm
  Function: Catalyzes the complicated ring closure reaction between the two acyclic compounds 1-deoxy-D-xylulose-5-phosphate (DXP) and 3-amino-2-oxopropyl phosphate (1-amino-acetone-3-phosphate or AAP) to form pyridoxine 5'-phosphate (PNP) and inorganic phosphate.
  Evidence for the pathway: by sequence model

Pathway: pyridoxine 5'-phosphate biosynthesis (cofactor biosynthesis) in Burkholderia lata (strain ATCC 17760 / DSM 23089 / LMG 22485 / NCIMB 9086 / R18194 / 383).
